Curated chemical-gene interactions, Comparative Toxicogenomics Database
Organism: Mus musculus

The compound results in increased expression of mRNA:
- Cebpa, Fabp4, Pparg (PMID 39537008)
- Lpl, Srebf1 (PMID 26018136)

The compound results in increased expression of protein:
- Cfd, Fabp4, Lpl (PMID 26018136)
- Cebpa (PMID 39537008)

The compound results in decreased expression of mRNA:
- Cidea, Ppargc1a, Ucp1 (PMID 39537008)

The compound affects the expression of protein:
- Pparg (PMID 39537008)

Interactions in context:
- Fulvestrant inhibits the reaction [the compound results in increased expression of FABP4 protein] (PMID 26018136)
- Fulvestrant inhibits the reaction [the compound results in increased expression of LPL protein] (PMID 26018136)

Effects on cell and tissue processes:
- the compound results in decreased cellular respiration, in Mammary Glands, Animal, Epithelial Cells, Organoids (PMID 37657410)
- the compound results in decreased gluconeogenesis, in Mammary Glands, Animal, Epithelial Cells, Organoids (PMID 37657410)
- the compound results in increased positive regulation of fat cell differentiation, in 3T3-L1 Cells (PMID 26018136)
- Fulvestrant inhibits the reaction [the compound results in increased positive regulation of fat cell differentiation], in 3T3-L1 Cells (PMID 26018136)
- the compound results in increased positive regulation of lipid storage, in Groin, Adipose Tissue, White, Adipocytes (PMID 39537008)

Compound: bisphenol A glucuronide (MeSH C512161)
